Pathway figure: Schematic diagram depicting the GPCR signaling pathway in the regulation fluid reabsorption in the efferent ductules
Paper: Gq activity- and β-arrestin-1 scaffolding-mediated ADGRG2/CFTR coupling are required for male fertility. Dao-Lai Zhang, et al. eLife. 2018;7:e33432. PMC5839696, F14

Caption: The ADGRG2 and CFTR localized at cell plasma membrane, whereas Gs and Gq localize at the inner surface of non-ciliated cells. Deficiency of ADGRG2 in Adgrg2-/Y mice, reducing the Gq protein level by half in Gnaq+/- mice or PKC inhibitor Ro 31–8220 significantly destroyed the coupling of ADGRG2 to CFTR, thus impaired Cl- and H+ homeostasis and fluid reabsorption of efferent ductules. Structurally, residues in intracellular loops 2 and 3 of ADGRG2 are required for the specific interactions between ADGRG2 and Gq, which are required for CFTR and ADGRG2 coupling and fluid reabsorption. In addition to G protein signaling, β-arrestin-1 is also required for fluid reabsorption in efferent ductules by scaffolding the ADGRG2 and CFTR coupling and complex formation. Therefore, a signaling complex including ADGRG2, Gq, β-arrestin-1 and CFTR that specifically localizes in non-ciliated cells is responsible for the regulation of Cl- and H+ homeostasis and fluid reabsorption in the efferent ductules; thus, these functions are important for male fertility. Moreover, activation of the AGTR2 could rescue the H+metabolic disorder caused by ADGRG2 deficiency, which restored the ability of fluid reabsorption in efferent ductules, providing a potential therapeutic strategy in treatment of male infertility caused by dysfunction of GPCR-CFTR signaling in non-ciliated cells.
